glutathione gamma-glutamate hydrolase
Rhea reaction RHEA:59468

Enzyme classification: EC 3.4.19.13, glutathione gamma-glutamate hydrolase
Equation: an S-substituted glutathione + H2O = an S-substituted L-cysteinylglycine + L-glutamate
Left side:
- an S-substituted glutathione [S-substituted glutathione(1−)]: CHEBI:90779; formula C10H15N3O6SR, charge -1; SMILES *SC[C@H](NC(=O)CC[C@H]([NH3+])C(=O)[O-])C(=O)NCC(=O)[O-]
- H2O [water]: CHEBI:15377; formula H2O, charge 0; SMILES O
Right side:
- an S-substituted L-cysteinylglycine [S-substituted L-cysteinylglycine zwitterion]: CHEBI:143103; formula C5H9N2O3SR, charge 0; SMILES *SC[C@H]([NH3+])C(=O)NCC(=O)[O-]
- L-glutamate [L-glutamate(1−)]: CHEBI:29985; formula C5H8NO4, charge -1; SMILES [NH3+][C@@H](CCC(=O)[O-])C(=O)[O-]
Reaction SMILES (left to right): *SC[C@H](NC(=O)CC[C@H]([NH3+])C(=O)[O-])C(=O)NCC(=O)[O-].[H]O[H]>>*SC[C@H]([NH3+])C(=O)NCC(=O)[O-].[NH3+][C@@H](CCC(=O)[O-])C(=O)[O-]
Status: approved, chemically balanced.
Cross-references: MetaCyc RXN-6641; KEGG R03916
General form of 3 reaction(s):
- leukotriene C4 + H2O = leukotriene D4 + L-glutamate (RHEA:31563)
- an S-[(1E)-1-(hydroxyimino)-omega-(methylsulfanyl)alkyl]-L-glutathione + H2O = an S-[(1E)-1-(hydroxyimino)-omega-(methylsulfanyl)alkyl]-L-cysteinylglycine + L-glutamate (RHEA:52756)
- S-[(2E,6E,10E)-geranylgeranyl]-L-glutathione + H2O = S-[(2E,6E,10E)-geranylgeranyl]-L-cysteinylglycine + L-glutamate (RHEA:65120)

Enzymes curated in Swiss-Prot (34 proteins, 19 organisms):
- Homo sapiens (Human): GGT3P, Putative glutathione hydrolase 3 proenzyme (A6NGU5; by similarity); GGT1, Glutathione hydrolase 1 proenzyme (P19440; physiological direction left-to-right; experimental; PMID:17924658, PMID:21447318, PMID:27791009); GGT5, Glutathione hydrolase 5 proenzyme (P36269; physiological direction left-to-right; experimental; PMID:21447318, PMID:30842656); GGT6, Glutathione hydrolase 6 (Q6P531; physiological direction left-to-right; by similarity); GGT7, Glutathione hydrolase 7 (Q9UJ14; physiological direction left-to-right; by similarity)
- Mus musculus (Mouse): Ggt1, Glutathione hydrolase 1 proenzyme (Q60928; physiological direction left-to-right; by similarity); Ggt6, Glutathione hydrolase 6 (Q6PDE7; physiological direction left-to-right; by similarity); Ggt7, Glutathione hydrolase 7 (Q99JP7; physiological direction left-to-right; by similarity); Ggt5, Glutathione hydrolase 5 proenzyme (Q9Z2A9; physiological direction left-to-right; experimental; PMID:11463821, PMID:12163373, PMID:30842656, PMID:9774450)
- Pseudomonas sp. (strain A14): ggt, Glutathione hydrolase proenzyme (P36267; experimental; PMID:7765305)
- Saccharomyces cerevisiae (strain ATCC 204508 / S288c) (Baker's yeast): ECM38, Glutathione hydrolase proenzyme (Q05902; experimental; PMID:6102906, PMID:6143552)
- Arabidopsis thaliana (Mouse-ear cress): GGT2, Glutathione hydrolase 2 (Q680I5); GGT1, Glutathione hydrolase 1 (Q8VYW6); GGT3, Glutathione hydrolase 3 (Q9M0G0)
- Aspergillus flavus (strain ATCC 200026 / FGSC A1120 / IAM 13836 / NRRL 3357 / JCM 12722 / SRRC 167): ustH, Glutathione hydrolase (B8NM71; by similarity)
- Bacillus subtilis (strain 168): ywrD, Glutathione hydrolase-like YwrD proenzyme (O05218); ggt, Glutathione hydrolase proenzyme (P54422)
- Bacillus subtilis subsp. natto: ggt, Glutathione hydrolase proenzyme (P63186)
- Bos taurus (Bovine): GGT6, Glutathione hydrolase 6 (A7YWM1; physiological direction left-to-right; by similarity); GGT7, Glutathione hydrolase 7 (Q0V8L2; physiological direction left-to-right; by similarity)
- Escherichia coli (strain K12): ggt, Glutathione hydrolase proenzyme (P18956; curator inference; PMID:2877974)
- Penicillium shearii (Eupenicillium shearii): kpbP, Glutathione hydrolase proenzyme kpbP (P9WEC7; by similarity)
- Pseudomonas aeruginosa (strain ATCC 15692 / DSM 22644 / CIP 104116 / JCM 14847 / LMG 12228 / 1C / PRS 101 / PAO1): ggt, Glutathione hydrolase proenzyme (Q9I406)
- Pseudomonas sp. (strain SE83): acyI, Acylase ACY 1 proenzyme (P15557)
- Pseudomonas sp. (strain V22): acyI, Acylase ACY 1 proenzyme (Q05053)
- Rattus norvegicus (Rat): Ggt1, Glutathione hydrolase 1 proenzyme (P07314; physiological direction left-to-right; by similarity); Ggt6, Glutathione hydrolase 6 (Q6IE08; physiological direction left-to-right; by similarity); Ggt7, Glutathione hydrolase 7 (Q99MZ4; physiological direction left-to-right; by similarity); Ggt5, Glutathione hydrolase 5 proenzyme (Q9QWE9; physiological direction left-to-right; by similarity)
- Schizosaccharomyces pombe (strain 972 / ATCC 24843) (Fission yeast): ggt2, Glutathione hydrolase proenzyme 2 (O14194); ggt1, Glutathione hydrolase proenzyme 1 (Q9US04)
- Sus scrofa (Pig): GGT1, Glutathione hydrolase 1 proenzyme (P20735; physiological direction left-to-right; by similarity)
- Synechocystis sp. (strain ATCC 27184 / PCC 6803 / Kazusa): ggt, Glutathione hydrolase proenzyme (P74181)
- Trichophyton mentagrophytes (strain ATCC MYA-4681 / CBS 112371) (Arthroderma benhamiae): ARB_02921, Glutathione hydrolase proenzyme (D4B387; by similarity)

Literature: PMID:8099811, PMID:17135273, PMID:17561001, PMID:16618936, PMID:8104180, PMID:12207027, PMID:21447318, PMID:9139674
